# Plaur
Organism: Mus musculus
Protein name: Urokinase plasminogen activator surface receptor

Ligands in cell-cell communication lists:
1. Plau (Urokinase-type plasminogen activator): listed by Baccin 2020, Cain 2020, CellChatDB v2, CellTalkDB, ConnectomeDB2025, LIANA mouse consensus, NicheNet v1, OmniPath ligrecextra, Skelly 2018; PLAU signalling; secreted signaling; inferred from the human pair; stimulation; secreted ligand; curators' verdict: correct; PMID 9402652, 11501527, 16456079, 3023326, 16189514, 3031025, 16879932, 18376415, 19017363, 33961781, 22285761, 24457100, 16979660, 24465541
2. Vtn (Vitronectin): listed by Baccin 2020, Cain 2020, CellChatDB v2, CellTalkDB, ConnectomeDB2025, LIANA mouse consensus, NicheNet v1, OmniPath ligrecextra, Skelly 2018; VTN signalling; ecm-receptor; inferred from the human pair; predicted; ecm ligand; curators' verdict: irrelevant; PMID 29222114, 11773078, 8612711, 25671694, 8830783, 24465541, 16189514, 18376415
3. Mmp12 (Macrophage metalloelastase): listed by Baccin 2020, Cain 2020, CellTalkDB, ConnectomeDB2025, LIANA mouse consensus, OmniPath ligrecextra, Skelly 2018, Yuzwa 2016; inferred from the human pair; stimulation; ecm ligand; curators' verdict: not expressed; PMID 11342439, 12195704
4. Kng1 (Kininogen-1): listed by Baccin 2020, Cain 2020, ConnectomeDB2025, LIANA mouse consensus, NicheNet v1, OmniPath ligrecextra; inferred from the human pair; predicted; secreted ligand; curators' verdict: irrelevant; PMID 14764580
5. Plg (Plasminogen): listed by Cain 2020, CellTalkDB, LIANA mouse consensus, NicheNet v1, OmniPath ligrecextra, Skelly 2018; predicted; inhibition; PMID 10092105
6. Serpine1 (Plasminogen activator inhibitor 1): listed by Cain 2020, CellTalkDB, ConnectomeDB2025, LIANA mouse consensus, NicheNet v1, Skelly 2018; predicted; PMID 9175704, 35596683
7. Fn1 (Fibronectin): listed by Baccin 2020, Cain 2020, LIANA mouse consensus, OmniPath ligrecextra, Skelly 2018; ecm ligand; curators' verdict: incorrect; PMID 2413022
8. Fga (Fibrinogen alpha chain): listed by Cain 2020, LIANA mouse consensus, OmniPath ligrecextra, Skelly 2018; PMID 32196115
9. Lrp1b (Low-density lipoprotein receptor-related protein 1B): listed by Baccin 2020, Cain 2020, LIANA mouse consensus, Skelly 2018; membrane ligand; curators' verdict: correct; PMID 11384978, 12194987
10. Kng2: listed by Baccin 2020, LIANA mouse consensus; secreted ligand; curators' verdict: irrelevant; PMID 14764580
11. Srpx2 (Sushi repeat-containing protein SRPX2): listed by CellTalkDB, ConnectomeDB2025; PMID 19667118
12. A0A0N4SVC8: listed by OmniPath ligrecextra; PMID 12194987, 11384978
13. A0A338P7D0: listed by OmniPath ligrecextra; PMID 14764580
14. Ceacam1 (Cell adhesion molecule CEACAM1): listed by CellTalkDB; PMID 19020551
15. G5E899: listed by OmniPath ligrecextra; PMID 35596683, 10896774
16. Itgam (Integrin alpha-M): listed by NicheNet v1; predicted
17. Itgb1 (Integrin beta-1): listed by NicheNet v1; predicted
18. Itgb2 (Integrin beta-2): listed by NicheNet v1; predicted
19. Lamb2 (Laminin subunit beta-2): listed by NicheNet v1; predicted
20. Serpine2 (Glia-derived nexin): listed by CellTalkDB; PMID 14679304, 8027043, 29501420